Organism: Homo sapiens

Ligands in cell-cell communication lists:
1. HBEGF (Proheparin-binding EGF-like growth factor): listed by Baccin 2019 (via LIANA), CellCall (via LIANA), CellChatDB (via LIANA), CellChatDB v2, CellPhoneDB (via LIANA), CellPhoneDB v5, CellTalkDB, ConnectomeDB2025, EMBRACE (via LIANA), Guide to Pharmacology (via LIANA), ICELLNET (via LIANA), ICELLNET v2, LRdb, NicheNet v1, NicheNet v2, OmniPath ligrecextra, Pavlicev 2017, Qiao 2014, Ramilowski 2015, Raredon 2019, connectomeDB2020, iTALK; EGF signalling; secreted signaling; KEGG: hsa04012; Signaling by Epidermal growth factor; ligand-receptor; Growth factor: EGFR family; secreted ligand; literature supported; stimulation; growth factor; EGF; PMID 12621152, 1840698, 9135143, 10209155, 23331499
2. EREG (Proepiregulin): listed by Baccin 2019 (via LIANA), CellCall (via LIANA), CellChatDB (via LIANA), CellChatDB v2, CellPhoneDB (via LIANA), CellPhoneDB v5, CellTalkDB, ConnectomeDB2025, Guide to Pharmacology (via LIANA), ICELLNET v2, LRdb, NicheNet v1, NicheNet v2, OmniPath ligrecextra, Pavlicev 2017, Qiao 2014, Ramilowski 2015, Raredon 2019, connectomeDB2020, iTALK; EGF signalling; secreted signaling; KEGG: hsa04012; Signaling by Epidermal growth factor; ligand-receptor; Growth factor: EGFR family; secreted ligand; literature supported; stimulation; EGF; PMID 9419975, 16829981, 22891299
3. NRG3 (Pro-neuregulin-3, membrane-bound isoform): listed by Baccin 2019 (via LIANA), CellCall (via LIANA), CellChatDB (via LIANA), CellChatDB v2, CellPhoneDB (via LIANA), CellPhoneDB v5, CellTalkDB, ConnectomeDB2025, EMBRACE (via LIANA), Guide to Pharmacology (via LIANA), HPMR (via LIANA), ICELLNET v2, LRdb, NicheNet v1, NicheNet v2, OmniPath ligrecextra, Qiao 2014, Ramilowski 2015, connectomeDB2020, iTALK; NRG signalling; secreted signaling; KEGG: hsa04012; Signaling by Neuregulin; ligand-receptor; Growth factor: Neuregulin; plasma membrane ligand; literature supported; stimulation; PMID 9275162, 9772300, 14967450, 7477375, 23331499, 18988627
4. BTC (Probetacellulin): listed by Baccin 2019 (via LIANA), CellCall (via LIANA), CellChatDB (via LIANA), CellChatDB v2, CellPhoneDB (via LIANA), CellPhoneDB v5, CellTalkDB, ConnectomeDB2025, Guide to Pharmacology (via LIANA), ICELLNET v2, LRdb, NicheNet v1, NicheNet v2, OmniPath ligrecextra, Pavlicev 2017, Qiao 2014, Ramilowski 2015, connectomeDB2020, iTALK; EGF signalling; secreted signaling; KEGG: hsa04012; Signaling by Betacellulin; ligand-receptor; Growth factor: EGFR family; plasma membrane; secreted ligand; literature supported; stimulation; PMID 8570211, 10214951, 11254912, 10209155, 16829981, 23331499, 22232668
5. NRG1 (Pro-neuregulin-1, membrane-bound isoform): listed by CellCall (via LIANA), CellChatDB (via LIANA), CellChatDB v2, CellPhoneDB (via LIANA), CellPhoneDB v5, CellTalkDB, ConnectomeDB2025, Guide to Pharmacology (via LIANA), ICELLNET v2, LRdb, NicheNet v1, NicheNet v2, OmniPath ligrecextra, Pavlicev 2017, Qiao 2014, Ramilowski 2015, Raredon 2019, connectomeDB2020, iTALK; NRG signalling; secreted signaling; KEGG: hsa04012; Signaling by Neuregulin; ligand-receptor; Growth factor: Neuregulin; plasma membrane; secreted ligand; literature supported; stimulation; Cell-cell adhesion; PMID 10537356, 10214951, 8062828, 7721889, 9565587, 10348342, 10995872, 22891299, 10970856, 9168115, 9275162, 25052836, 14967450, 22699492, 23331499
6. NRG2 (Pro-neuregulin-2, membrane-bound isoform): listed by Baccin 2019 (via LIANA), CellCall (via LIANA), CellChatDB (via LIANA), CellChatDB v2, CellPhoneDB (via LIANA), CellPhoneDB v5, CellTalkDB, ConnectomeDB2025, EMBRACE (via LIANA), Guide to Pharmacology (via LIANA), ICELLNET v2, LRdb, NicheNet v1, NicheNet v2, OmniPath ligrecextra, Qiao 2014, Ramilowski 2015, connectomeDB2020, iTALK; NRG signalling; secreted signaling; KEGG: hsa04012; Signaling by Neuregulin; ligand-receptor; Growth factor: Neuregulin; secreted ligand; inferred from the human pair; literature supported; stimulation; PMID 9168115, 9168114, 14967450, 7477375, 15358134, 23331499
7. NRG4 (Pro-neuregulin-4, membrane-bound isoform): listed by Baccin 2019 (via LIANA), CellCall (via LIANA), CellChatDB (via LIANA), CellChatDB v2, CellPhoneDB (via LIANA), CellPhoneDB v5, CellTalkDB, ConnectomeDB2025, EMBRACE (via LIANA), Guide to Pharmacology (via LIANA), ICELLNET v2, LRdb, NicheNet v1, NicheNet v2, OmniPath ligrecextra, Qiao 2014, Ramilowski 2015, connectomeDB2020, iTALK; NRG signalling; secreted signaling; KEGG: hsa04012; Signaling by Neuregulin; ligand-receptor; Growth factor: Neuregulin; secreted ligand; literature supported; stimulation; PMID 10348342, 14967450, 7477375, 23331499, 18988627
8. TGFA (Protransforming growth factor alpha): listed by Baccin 2019 (via LIANA), CellCall (via LIANA), CellTalkDB, ConnectomeDB2025, EMBRACE (via LIANA), ICELLNET v2, LIANA consensus, LRdb, NicheNet v1, NicheNet v2, OmniPath ligrecextra, Qiao 2014, Ramilowski 2015, connectomeDB2020, iTALK; Growth factor: EGFR family; secreted ligand; literature supported; predicted; growth factor; PMID 10918572
9. DCN (Decorin): listed by Baccin 2019 (via LIANA), CellCall (via LIANA), CellTalkDB, Cellinker (via LIANA), ConnectomeDB2025, EMBRACE (via LIANA), ICELLNET v2, LIANA consensus, LRdb, NicheNet v2, OmniPath ligrecextra, Ramilowski 2015, connectomeDB2020, iTALK; Growth factor: EGFR family; secreted ligand; literature supported; PMID 10942781
10. EGF (Pro-epidermal growth factor): listed by Baccin 2019 (via LIANA), CellCall (via LIANA), CellTalkDB, ConnectomeDB2025, EMBRACE (via LIANA), LIANA consensus, LRdb, NicheNet v1, NicheNet v2, OmniPath ligrecextra, Ramilowski 2015, connectomeDB2020, iTALK; secreted ligand; literature supported; predicted; growth factor; PMID 9305636
11. ADAM17 (Disintegrin and metalloproteinase domain-containing protein 17): listed by Baccin 2019 (via LIANA), CellTalkDB, EMBRACE (via LIANA), LIANA consensus, LRdb, NicheNet v1, NicheNet v2, OmniPath ligrecextra, Ramilowski 2015, iTALK; literature supported; predicted; stimulation; PMID 26554003, 15534001, 10744726, 9685416, 15746097, 17486069
12. MMP7 (Matrilysin): listed by Baccin 2019 (via LIANA), CellTalkDB, Cellinker (via LIANA), LIANA consensus, LRdb, NicheNet v2, OmniPath ligrecextra, Ramilowski 2015, connectomeDB2020, iTALK; secreted ligand; literature supported; PMID 17638887
13. CCN2 (CCN family member 2): listed by Baccin 2019 (via LIANA), CellTalkDB, Cellinker (via LIANA), EMBRACE (via LIANA), LIANA consensus, NicheNet v2, OmniPath ligrecextra, Qiao 2014; PMID 26198319, 32196115, 12297288
14. CTGF: listed by LRdb, NicheNet v1, Ramilowski 2015, iTALK; literature supported; predicted; growth factor; PMID 12297288
15. EPGN (Epigen): listed by NicheNet v1, NicheNet v2; predicted
16. ACP4 (Testicular acid phosphatase): listed by NicheNet v2
17. D-Mannose: listed by MetaLinksDB; metabolite binding; score 321
18. DLK1 (Protein delta homolog 1): listed by NicheNet v2
19. Erlotinib: listed by MetaLinksDB; metabolite binding; score 747; metabolite inhibition
20. Gefitinib: listed by MetaLinksDB; metabolite binding; score 919; metabolite inhibition
21. L1CAM (Neural cell adhesion molecule L1): listed by ICELLNET v2; Growth factor: EGFR family; PMID 22815787
22. LRIG1 (Leucine-rich repeats and immunoglobulin-like domains protein 1): listed by NicheNet v2
23. Lapatinib: listed by MetaLinksDB; metabolite binding; score 967; metabolite inhibition
24. PIK3CB (Phosphatidylinositol 4,5-bisphosphate 3-kinase catalytic subunit beta isoform): listed by NicheNet v1; predicted
25. PRL (Prolactin): listed by NicheNet v1; predicted
26. S100A4 (Protein S100-A4): listed by ConnectomeDB2025; PMID 30083275
27. Sulfate: listed by MetaLinksDB; metabolite binding; score 800
28. TRO (Trophinin): listed by NicheNet v1; predicted

Receptor: ERBB4
Protein name: Receptor tyrosine-protein kinase erbB-4